Organism: Saccharomyces cerevisiae S288C
Source: YHTP2008, clusters from affinity purification and mass spectrometry

Subunits:
- BET2
- BET4

Related known complex: Geranylgeranyltransferase II (GGTase II)

Complex: High-throughput cluster 207